# mcs6

Organism: Schizosaccharomyces pombe
Source: Gene Ontology annotations (PomBase)

Targets (2):
- rpb1 (SPBC28F2.12), DNA-directed RNA polymerase II subunit Rpb1: target of protein serine/threonine kinase activity, direct assay, PMID 22508988; target of RNA polymerase II CTD heptapeptide repeat kinase activity, direct assay, PMID 23122962; target of RNA polymerase II CTD heptapeptide repeat kinase activity, direct assay, PMID 8557037; target of RNA polymerase II CTD heptapeptide repeat S5 kinase activity, experiment, during or as part of positive regulation of transcription elongation by RNA polymerase II, PMID 19328067; target of RNA polymerase II CTD heptapeptide repeat S5 kinase activity, experiment, during or as part of positive regulation of 7-methylguanosine mRNA capping, PMID 19328067; target of RNA polymerase II CTD heptapeptide repeat S5 kinase activity, direct assay, during or as part of positive regulation of transcription elongation by RNA polymerase II, PMID 20605454
- spt5 (SPAC23C4.19), DSIF transcription elongation factor complex subunit Spt5: target of cyclin-dependent protein serine/threonine kinase activity, experiment, during or as part of positive regulation of transcription elongation by RNA polymerase II, PMID 19328067

Regulator gene: SPBC19F8.07, transcription factor TFIIH associated cyclin-dependent protein kinase Mcs6
